Pathway figure: Hepatic S-adenosylmethionine (SAMe) metabolism
Paper: S-adenosylmethionine metabolism and liver disease. José M Mato, et al. Ann Hepatol. ;12(2):183-189. PMC4027041, F1
Possible Homo sapiens genes, matched automatically to the figure's text: GNMT, BHMT, HLA-DRB1, MTHFR, AHCY, CBS
Possible Mus musculus genes, matched automatically to the figure's text: Gnmt, Bhmt, Mthfr, Ahcy, Cbs, hs

Caption: Hepatic S-adenosylmethionine (SAMe) metabolism. Methionine (Met) is an essential sulfur-containing amino acid that is converted to SAMe by the enzyme methionine adenosyltransferase (MAT) using ATP as co-substrate. Two main MAT isoforms, MATI and MATIII, are expressed in the liver. MATIII is activated by methionine. SAMe’s methyl group is transferred to a large variety of substrates, such as DNA, RNA, proteins, phosphatidylethanolamine, glycine (Gly), and guanidinoacetate. These reactions receive the general name of transmethylation reactions, and are catalyzed by specific methyltransferases (MTs). S-adenosylhomocysteine (SAH), the byproduct of att transmethylation reactions, is an inhibitor of MTs. SAH is hydrolyzed to form homocysteine (Hcy) and adenosine by a reversible enzyme known as SAH hydrolase (AHCY). Hcy may be remethylated to regenerate Met, or enter the transsulfuration pathway to be converted first to cystathionine, by a condensation reaction with homoserine, and then to cysteine (Cys) and α-ketobutyrate. Whereas Cys is transformed into a variety of sulfur containing molecules, such as glutathione (GSH), taurine, sulfate (SO,4 and hydrogen sulfide (H2S), α-ketobutyrate is transformed to succinyl-CoA and metabolized in the mitochondria. Cystathionine β-synthase (CBS), the enzyme that catalyzes the synthesis of cystathionine, is activated by SAMe. Methionine is regenerated from Hcy via two routes; the methionine synthase (MS) pathway, which uses 5-methyttetrahydrofolate (MTHF) as methyl donor, and the BHMT route, that uses betaine (trimethylglycine) as methyl donor. The synthesis of MTHF is catalyzed by the enzyme MTHF reductase (MTHFR), which is inhibited by SAMe. In its turn, MTHF inhibits GNMT, the enzyme that converts Gly to sarcosine (methylglycine, Me-Gly). GNMT is activated by SAMe. The regeneration of Gly from sarcosine is catalyzed by the enzyme sarcosine dehydrogenase (SDH).Another major role of SAMe is to donate its propylamino group for polyamine synthesis. Here, SAMe is first decarboxylated by the enzyme SAMe decarboxylase (SAMDC) to form decarboxylated SAMe (dcSAMe). Then, this compound donates its propylamine group to putrescine to form spermidine (SPD), and to SPD to form spermine (SPM). This pathway is regulated by putrescine, which activates SAMDC. Methytthioadenosine (MTA), a byproduct of SPD and SPM synthesis, is used to regenerate methionine (not shown). Ser, serine; SPDS, SPD synthase; SPMS, SPM synthase; THF, tetrahydrofolate; CH2-THF, methylene tetrahydrofolate; R, methyl accepting substrate; Me-R, methylated product; Me2-Gly, dimethylglycine. , activated by methionine; , activated by putrescine; , activated by SAMe; , inhibited by SAMe; , inhibited by MTHF; , inhibited by SAH. Metabolites and enzymes are indicated by normal and bold letters, respectively.
